Pathway figure: Cyclic AMP/PKA-dependent paradoxical activation of Raf/MEK/ERK signaling in polycystin-2 defective mice treated with Sorafenib
Paper: Cyclic AMP/PKA-dependent paradoxical activation of Raf/MEK/ERK signaling in polycystin-2 defective mice treated with Sorafenib. Carlo Spirli, et al. Hepatology. ;56(6):2363-2374. PMC3460040, F8
Possible Homo sapiens genes, matched automatically to the figure's text: ORAI1, RAF1, BRAF, STIM1
Possible Mus musculus genes, matched automatically to the figure's text: Orai1, ras, Raf1, Braf, Stim1

Caption: Previous studies have shown that in PC2-defective cholangiocytes, [Ca2+] is decreased in the cytosol and in the Endoplasmic Reticulum (ER) and store operated Ca2+ entry is inhibited, leading to adenyl cyclase 6 (AC6) activation and inappropriate overproduction of cAMP. Elevated cAMP/PKA is, in turn, responsible for a persistent stimulation of the MEK/ERK1/2 pathway with subsequent increase in cell proliferation. The MEK/ERK1/2 pathway is activated by Raf, which in turn is activated by Ras. Ras recruits Raf to the plasma membrane and induces hetero-dimerization of B-Raf and Raf-1, the two isoforms of Raf expressed in epithelial cells including cholangiocytes. In the presence of an activated Ras inducing the formation of a heterodimer B-Raf/Raf-1, sorafenib, is able to inhibit only B-Raf, while paradoxically activating Raf-1 and, subsequently, the MEK/ERK pathway. Activated MEK/ERK1/2 pathway induces cell proliferation and VEGF secretion with subsequent cyst growth. (see text for further details).
